Zymosterol biosynthesis in Candida albicans (strain SC5314 / ATCC MYA-2876) (Yeast)

Class: Steroid biosynthesis

Sub-pathway: zymosterol from lanosterol
Step 1 of 6: Lanosterol 14-alpha demethylase, gene ERG11 (CAALFM_C500660CA), UniProt P10613, EC 1.14.14.154
  a 14alpha-methyl steroid + 3 reduced [NADPH--hemoprotein reductase] + 3 O2 => a Delta(14) steroid + formate + 3 oxidized [NADPH--hemoprotein reductase] + 4 H2O + 4 H(+) [RHEA:54028] PMID:10393548, PMID:28258218, PMID:8647850, PMID:9559662
  a 14alpha-methyl steroid + reduced [NADPH--hemoprotein reductase] + O2 => a 14alpha-hydroxymethyl steroid + oxidized [NADPH--hemoprotein reductase] + H2O + H(+) [RHEA:68060]
  a 14alpha-hydroxymethyl steroid + reduced [NADPH--hemoprotein reductase] + O2 => a 14alpha-formyl steroid + oxidized [NADPH--hemoprotein reductase] + 2 H2O + H(+) [RHEA:68064]
  a 14alpha-formyl steroid + reduced [NADPH--hemoprotein reductase] + O2 => a Delta(14) steroid + formate + oxidized [NADPH--hemoprotein reductase] + H2O + 2 H(+) [RHEA:68068]
  lanosterol + 3 reduced [NADPH--hemoprotein reductase] + 3 O2 => 4,4-dimethyl-5alpha-cholesta-8,14,24-trien-3beta-ol + formate + 3 oxidized [NADPH--hemoprotein reductase] + 4 H2O + 4 H(+) [RHEA:25286] PMID:10393548, PMID:28258218, PMID:8647850, PMID:9559662
  lanosterol + reduced [NADPH--hemoprotein reductase] + O2 => 32-hydroxylanosterol + oxidized [NADPH--hemoprotein reductase] + H2O + H(+) [RHEA:75103]
  32-hydroxylanosterol + reduced [NADPH--hemoprotein reductase] + O2 => 32-oxolanosterol + oxidized [NADPH--hemoprotein reductase] + 2 H2O + H(+) [RHEA:75107]
  32-oxolanosterol + reduced [NADPH--hemoprotein reductase] + O2 => 4,4-dimethyl-5alpha-cholesta-8,14,24-trien-3beta-ol + formate + oxidized [NADPH--hemoprotein reductase] + H2O + 2 H(+) [RHEA:75111]
  eburicol + 3 reduced [NADPH--hemoprotein reductase] + 3 O2 => 14-demethyleburicol + formate + 3 oxidized [NADPH--hemoprotein reductase] + 4 H2O + 4 H(+) [RHEA:75439] PMID:9559662
  eburicol + reduced [NADPH--hemoprotein reductase] + O2 => 32-hydroxyeburicol + oxidized [NADPH--hemoprotein reductase] + H2O + H(+) [RHEA:75427]
  32-hydroxyeburicol + reduced [NADPH--hemoprotein reductase] + O2 => 32-oxoeburicol + oxidized [NADPH--hemoprotein reductase] + 2 H2O + H(+) [RHEA:75431]
  32-oxoeburicol + reduced [NADPH--hemoprotein reductase] + O2 => 14-demethyleburicol + formate + oxidized [NADPH--hemoprotein reductase] + H2O + 2 H(+) [RHEA:75435]
  Cofactors: heme
  Regulation: The catalytic activity is inhibited by the binding of azoles clotrimazole, miconazole, fluconazole, ketoconazole, oteseconazole (VT-1161), tetraconazole, the triazole SCH39304, and the triazole derivative ICI 153066.
  Location: Endoplasmic reticulum membrane; Single-pass membrane protein
  Evidence for the pathway: experimental (PMID:28258218, PMID:8647850)
Step 2 of 6: Delta(14)-sterol reductase ERG24, gene ERG24 (CAALFM_C209400CA), UniProt A0A1D8PIC7, EC 1.3.1.70
  4,4-dimethyl-5alpha-cholesta-8,14,24-trien-3beta-ol + NADPH + H(+) => 4,4-dimethyl-5alpha-cholesta-8,24-dien-3beta-ol + NADP(+) [RHEA:18561] PMID:11897574
  Location: Endoplasmic reticulum membrane; Multi-pass membrane protein
  Function: C-14 sterol reductase; part of the third module of ergosterol biosynthesis pathway that includes the late steps of the pathway (PubMed:11897574). ERG24 reduces the C14=C15 double bond of 4,4-dimethyl-cholesta-8,14,24-trienol to produce 4,4-dimethyl-cholesta-8,24-dienol (PubMed:11897574). The third module or late pathway involves the ergosterol synthesis itself through consecutive reactions that mainly occur in the endoplasmic reticulum (ER) membrane. Firstly, the squalene synthase ERG9 catalyzes the condensation of 2 farnesyl pyrophosphate moieties to form squalene, which is the precursor of all steroids. Squalene synthase is crucial for balancing the incorporation of farnesyl diphosphate (FPP) into sterol and nonsterol isoprene synthesis. Secondly, the squalene epoxidase ERG1 catalyzes the stereospecific oxidation of squalene to (S)-2,3-epoxysqualene, which is considered to be a rate-limiting enzyme in steroid biosynthesis. Then, the lanosterol synthase ERG7 catalyzes the cyclization of (S)-2,3 oxidosqualene to lanosterol, a reaction that forms the sterol core. In the next steps, lanosterol is transformed to zymosterol through a complex process involving various demethylation, reduction and desaturation reactions. The lanosterol 14-alpha-demethylase ERG11 (also known as CYP51) catalyzes C14-demethylation of lanosterol to produce 4,4'-dimethyl cholesta-8,14,24-triene-3-beta-ol, which is critical for ergosterol biosynthesis. The C-14 reductase ERG24 reduces the C14=C15 double bond of 4,4-dimethyl-cholesta-8,14,24-trienol to produce 4,4-dimethyl-cholesta-8,24-dienol. 4,4-dimethyl-cholesta-8,24-dienol is substrate of the C-4 demethylation complex ERG25-ERG26-ERG27 in which ERG25 catalyzes the three-step monooxygenation required for the demethylation of 4,4-dimethyl and 4alpha-methylsterols, ERG26 catalyzes the oxidative decarboxylation that results in a reduction of the 3-beta-hydroxy group at the C-3 carbon to an oxo group, and ERG27 is responsible for the reduction of the keto group on the C-3. ERG28 has a role as a scaffold to help anchor ERG25, ERG26 and ERG27 to the endoplasmic reticulum and ERG29 regulates the activity of the iron-containing C4-methylsterol oxidase ERG25. Then, the sterol 24-C-methyltransferase ERG6 catalyzes the methyl transfer from S-adenosyl-methionine to the C-24 of zymosterol to form fecosterol. The C-8 sterol isomerase ERG2 catalyzes the reaction which results in unsaturation at C-7 in the B ring of sterols and thus converts fecosterol to episterol. The sterol-C5-desaturase ERG3 then catalyzes the introduction of a C-5 double bond in the B ring to produce 5-dehydroepisterol. The C-22 sterol desaturase ERG5 further converts 5-dehydroepisterol into ergosta-5,7,22,24(28)-tetraen-3beta-ol by forming the C-22(23) double bond in the sterol side chain. Finally, ergosta-5,7,22,24(28)-tetraen-3beta-ol is substrate of the C-24(28) sterol reductase ERG4 to produce ergosterol (Probable).
  Evidence for the pathway: curator inference (PMID:11897574)
Step 3 of 6: C-4 methylsterol oxidase, gene ERG25 (CAALFM_CR02370WA), UniProt O59933, EC 1.14.18.9
  4,4-dimethyl-5alpha-cholest-7-en-3beta-ol + 6 Fe(II)-[cytochrome b5] + 3 O2 + 5 H(+) => 4alpha-carboxy-4beta-methyl-5alpha-cholest-7-ene-3beta-ol + 6 Fe(III)-[cytochrome b5] + 4 H2O [RHEA:55220] PMID:10783002
  Cofactors: Fe cation
  Location: Endoplasmic reticulum membrane; Single-pass membrane protein
  Function: C-4 methylsterol oxidase; part of the third module of ergosterol biosynthesis pathway that includes the late steps of the pathway (PubMed:10783002). ERG25 is a catalytic component of the C-4 demethylation complex that catalyzes the conversion of 4,4-dimethylfecosterol into fecosterol via 4-methylfecosterol (PubMed:10783002). Catalyzes the three-step monooxygenation required for the demethylation of 4,4-dimethyl and 4alpha-methylsterols (PubMed:10783002). The third module or late pathway involves the ergosterol synthesis itself through consecutive reactions that mainly occur in the endoplasmic reticulum (ER) membrane. Firstly, the squalene synthase ERG9 catalyzes the condensation of 2 farnesyl pyrophosphate moieties to form squalene, which is the precursor of all steroids. Squalene synthase is crucial for balancing the incorporation of farnesyl diphosphate (FPP) into sterol and nonsterol isoprene synthesis. Secondly, the squalene epoxidase ERG1 catalyzes the stereospecific oxidation of squalene to (S)-2,3-epoxysqualene, which is considered to be a rate-limiting enzyme in steroid biosynthesis. Then, the lanosterol synthase ERG7 catalyzes the cyclization of (S)-2,3 oxidosqualene to lanosterol, a reaction that forms the sterol core. In the next steps, lanosterol is transformed to zymosterol through a complex process involving various demethylation, reduction and desaturation reactions. The lanosterol 14-alpha-demethylase ERG11 (also known as CYP51) catalyzes C14-demethylation of lanosterol to produce 4,4'-dimethyl cholesta-8,14,24-triene-3-beta-ol, which is critical for ergosterol biosynthesis. The C-14 reductase ERG24 reduces the C14=C15 double bond of 4,4-dimethyl-cholesta-8,14,24-trienol to produce 4,4-dimethyl-cholesta-8,24-dienol. 4,4-dimethyl-cholesta-8,24-dienol is substrate of the C-4 demethylation complex ERG25-ERG26-ERG27 in which ERG25 catalyzes the three-step monooxygenation required for the demethylation of 4,4-dimethyl and 4alpha-methylsterols, ERG26 catalyzes the oxidative decarboxylation that results in a reduction of the 3-beta-hydroxy group at the C-3 carbon to an oxo group, and ERG27 is responsible for the reduction of the keto group on the C-3. ERG28 has a role as a scaffold to help anchor ERG25, ERG26 and ERG27 to the endoplasmic reticulum and ERG29 regulates the activity of the iron-containing C4-methylsterol oxidase ERG25. Then, the sterol 24-C-methyltransferase ERG6 catalyzes the methyl transfer from S-adenosyl-methionine to the C-24 of zymosterol to form fecosterol. The C-8 sterol isomerase ERG2 catalyzes the reaction which results in unsaturation at C-7 in the B ring of sterols and thus converts fecosterol to episterol. The sterol-C5-desaturase ERG3 then catalyzes the introduction of a C-5 double bond in the B ring to produce 5-dehydroepisterol. The C-22 sterol desaturase ERG5 further converts 5-dehydroepisterol into ergosta-5,7,22,24(28)-tetraen-3beta-ol by forming the C-22(23) double bond in the sterol side chain. Finally, ergosta-5,7,22,24(28)-tetraen-3beta-ol is substrate of the C-24(28) sterol reductase ERG4 to produce ergosterol (Probable).
  Evidence for the pathway: experimental (PMID:10783002)
Step 4 of 6: Sterol-4-alpha-carboxylate 3-dehydrogenase ERG26, decarboxylating, gene ERG26 (CAALFM_C406270CA), UniProt Q5A1B0, EC 1.1.1.170
  4beta-methylzymosterol-4alpha-carboxylate + NADP(+) => 3-dehydro-4-methylzymosterol + CO2 + NADPH [RHEA:33447] PMID:12702354
  Location: Endoplasmic reticulum membrane; Peripheral membrane protein
  Function: Sterol-4-alpha-carboxylate 3-dehydrogenase; part of the third module of ergosterol biosynthesis pathway that includes the late steps of the pathway (PubMed:12702354). ERG26 is a catalytic component of the C-4 demethylation complex that catalyzes the oxidative decarboxylation that results in a reduction of the 3-beta-hydroxy group at the C-3 carbon to an oxo group (PubMed:12702354). The third module or late pathway involves the ergosterol synthesis itself through consecutive reactions that mainly occur in the endoplasmic reticulum (ER) membrane. Firstly, the squalene synthase ERG9 catalyzes the condensation of 2 farnesyl pyrophosphate moieties to form squalene, which is the precursor of all steroids. Squalene synthase is crucial for balancing the incorporation of farnesyl diphosphate (FPP) into sterol and nonsterol isoprene synthesis. Secondly, the squalene epoxidase ERG1 catalyzes the stereospecific oxidation of squalene to (S)-2,3-epoxysqualene, which is considered to be a rate-limiting enzyme in steroid biosynthesis. Then, the lanosterol synthase ERG7 catalyzes the cyclization of (S)-2,3 oxidosqualene to lanosterol, a reaction that forms the sterol core. In the next steps, lanosterol is transformed to zymosterol through a complex process involving various demethylation, reduction and desaturation reactions. The lanosterol 14-alpha-demethylase ERG11 (also known as CYP51) catalyzes C14-demethylation of lanosterol to produce 4,4'-dimethyl cholesta-8,14,24-triene-3-beta-ol, which is critical for ergosterol biosynthesis. The C-14 reductase ERG24 reduces the C14=C15 double bond of 4,4-dimethyl-cholesta-8,14,24-trienol to produce 4,4-dimethyl-cholesta-8,24-dienol. 4,4-dimethyl-cholesta-8,24-dienol is substrate of the C-4 demethylation complex ERG25-ERG26-ERG27 in which ERG25 catalyzes the three-step monooxygenation required for the demethylation of 4,4-dimethyl and 4alpha-methylsterols, ERG26 catalyzes the oxidative decarboxylation that results in a reduction of the 3-beta-hydroxy group at the C-3 carbon to an oxo group, and ERG27 is responsible for the reduction of the keto group on the C-3. ERG28 has a role as a scaffold to help anchor ERG25, ERG26 and ERG27 to the endoplasmic reticulum and ERG29 regulates the activity of the iron-containing C4-methylsterol oxidase ERG25. Then, the sterol 24-C-methyltransferase ERG6 catalyzes the methyl transfer from S-adenosyl-methionine to the C-24 of zymosterol to form fecosterol. The C-8 sterol isomerase ERG2 catalyzes the reaction which results in unsaturation at C-7 in the B ring of sterols and thus converts fecosterol to episterol. The sterol-C5-desaturase ERG3 then catalyzes the introduction of a C-5 double bond in the B ring to produce 5-dehydroepisterol. The C-22 sterol desaturase ERG5 further converts 5-dehydroepisterol into ergosta-5,7,22,24(28)-tetraen-3beta-ol by forming the C-22(23) double bond in the sterol side chain. Finally, ergosta-5,7,22,24(28)-tetraen-3beta-ol is substrate of the C-24(28) sterol reductase ERG4 to produce ergosterol (Probable).
  Evidence for the pathway: experimental (PMID:12702354)
Step 5 of 6: 3-keto-steroid reductase ERG27, gene ERG27 (CAALFM_CR01140CA), UniProt Q5A888, EC 1.1.1.270
  3-dehydro-4alpha-methylzymosterol + NADPH + H(+) => 4alpha-methylzymosterol + NADP(+) [RHEA:36379] PMID:15552648
  Location: Endoplasmic reticulum membrane; Single-pass membrane protein. Lipid droplet
  Function: 3-keto-steroid reductase; part of the third module of ergosterol biosynthesis pathway that includes the late steps of the pathway (PubMed:15552648). ERG27 is a catalytic component of the C-4 demethylation complex that catalyzes the reduction of the keto group on the C-3 (PubMed:15552648). The third module or late pathway involves the ergosterol synthesis itself through consecutive reactions that mainly occur in the endoplasmic reticulum (ER) membrane. Firstly, the squalene synthase ERG9 catalyzes the condensation of 2 farnesyl pyrophosphate moieties to form squalene, which is the precursor of all steroids. Squalene synthase is crucial for balancing the incorporation of farnesyl diphosphate (FPP) into sterol and nonsterol isoprene synthesis. Secondly, the squalene epoxidase ERG1 catalyzes the stereospecific oxidation of squalene to (S)-2,3-epoxysqualene, which is considered to be a rate-limiting enzyme in steroid biosynthesis. Then, the lanosterol synthase ERG7 catalyzes the cyclization of (S)-2,3 oxidosqualene to lanosterol, a reaction that forms the sterol core. In the next steps, lanosterol is transformed to zymosterol through a complex process involving various demethylation, reduction and desaturation reactions. The lanosterol 14-alpha-demethylase ERG11 (also known as CYP51) catalyzes C14-demethylation of lanosterol to produce 4,4'-dimethyl cholesta-8,14,24-triene-3-beta-ol, which is critical for ergosterol biosynthesis. The C-14 reductase ERG24 reduces the C14=C15 double bond of 4,4-dimethyl-cholesta-8,14,24-trienol to produce 4,4-dimethyl-cholesta-8,24-dienol. 4,4-dimethyl-cholesta-8,24-dienol is substrate of the C-4 demethylation complex ERG25-ERG26-ERG27 in which ERG25 catalyzes the three-step monooxygenation required for the demethylation of 4,4-dimethyl and 4alpha-methylsterols, ERG26 catalyzes the oxidative decarboxylation that results in a reduction of the 3-beta-hydroxy group at the C-3 carbon to an oxo group, and ERG27 is responsible for the reduction of the keto group on the C-3. ERG28 has a role as a scaffold to help anchor ERG25, ERG26 and ERG27 to the endoplasmic reticulum and ERG29 regulates the activity of the iron-containing C4-methylsterol oxidase ERG25. Then, the sterol 24-C-methyltransferase ERG6 catalyzes the methyl transfer from S-adenosyl-methionine to the C-24 of zymosterol to form fecosterol. The C-8 sterol isomerase ERG2 catalyzes the reaction which results in unsaturation at C-7 in the B ring of sterols and thus converts fecosterol to episterol. The sterol-C5-desaturase ERG3 then catalyzes the introduction of a C-5 double bond in the B ring to produce 5-dehydroepisterol. The C-22 sterol desaturase ERG5 further converts 5-dehydroepisterol into ergosta-5,7,22,24(28)-tetraen-3beta-ol by forming the C-22(23) double bond in the sterol side chain. Finally, ergosta-5,7,22,24(28)-tetraen-3beta-ol is substrate of the C-24(28) sterol reductase ERG4 to produce ergosterol (Probable).
  Function: Facilitates the association of ERG7 with lipid particles preventing its digestion in the endoplasmic reticulum and the lipid particles.
  Evidence for the pathway: experimental (PMID:15552648)
